Pathway: dimethylallyl diphosphate biosynthesis
Organism: Aliivibrio fischeri (strain MJ11) (Vibrio fischeri)

Class: Isoprenoid biosynthesis

Sub-pathway: dimethylallyl diphosphate from (2E)-4-hydroxy-3-methylbutenyl diphosphate
Step 1 of 1: 4-hydroxy-3-methylbut-2-enyl diphosphate reductase, gene ispH (VFMJ11_0469), UniProt B5FA63, EC 1.17.7.4
  isopentenyl diphosphate + 2 oxidized [2Fe-2S]-[ferredoxin] + H2O = (2E)-4-hydroxy-3-methylbut-2-enyl diphosphate + 2 reduced [2Fe-2S]-[ferredoxin] + 2 H(+) [RHEA:24488]
  dimethylallyl diphosphate + 2 oxidized [2Fe-2S]-[ferredoxin] + H2O = (2E)-4-hydroxy-3-methylbut-2-enyl diphosphate + 2 reduced [2Fe-2S]-[ferredoxin] + 2 H(+) [RHEA:24825]
  Cofactors: [4Fe-4S] cluster
  Function: Catalyzes the conversion of 1-hydroxy-2-methyl-2-(E)-butenyl 4-diphosphate (HMBPP) into a mixture of isopentenyl diphosphate (IPP) and dimethylallyl diphosphate (DMAPP). Acts in the terminal step of the DOXP/MEP pathway for isoprenoid precursor biosynthesis.
  Evidence for the pathway: by sequence model

Sub-pathway: dimethylallyl diphosphate from isopentenyl diphosphate
Step 1 of 1: Isopentenyl-diphosphate Delta-isomerase, gene idi (VFMJ11_0393), UniProt B5F9P6, EC 5.3.3.2
  isopentenyl diphosphate = dimethylallyl diphosphate [RHEA:23284]
  Cofactors: Mg(2+), Mn(2+)
  Location: Cytoplasm
  Function: Catalyzes the 1,3-allylic rearrangement of the homoallylic substrate isopentenyl (IPP) to its highly electrophilic allylic isomer, dimethylallyl diphosphate (DMAPP).
  Evidence for the pathway: by sequence model
